MetaCyc pathway: superpathway of flavones and derivatives biosynthesis

66 reactions in ModelSEED biochemistry, ordered through shared intermediates.

1. rxn02239 | flavonoid,NADPH:oxygen oxidoreductase (3'-hydroxylating) | NADPH + O2 + H+ + Aromadendrin => H2O + NADP + Taxifolin | EC 1.14.13.21, 1.14.13.88
2. rxn01559 | dihydroflavonol,2-oxoglutarate:oxygen oxidoreductase | O2 + 2-Oxoglutarate + Taxifolin => H2O + CO2 + Succinate + Quercetin | EC 1.14.11.23
3. rxn01556 | S-Adenosyl-L-methionine:3,5,7,3',4'-pentahydroxyfavone 3-O-methyltransferase | S-Adenosyl-L-methionine + Quercetin <=> S-Adenosyl-homocysteine + H+ + 3-O-Methylquercetin | EC 2.1.1.76
4. rxn02241 | dihydroflavonol,2-oxoglutarate:oxygen oxidoreductase | O2 + 2-Oxoglutarate + Aromadendrin => H2O + CO2 + Succinate + H+ + Luteolin | EC 1.14.11.23
5. rxn04393 | flavonoid,NADPH:oxygen oxidoreductase (3'-hydroxylating) | NADPH + O2 + 2 H+ + Luteolin => H2O + NADP + Quercetin | EC 1.14.13.21
6. rxn04625 | UDP-glucose:flavonol 7-O-beta-D-glucosyltransferase | UDP-glucose + Quercetin <=> UDP + 2 H+ + Quercimeritrin | EC 2.4.1.237
7. rxn06317 | flavanone,NADPH:oxygen oxidoreductase | 2 NADPH + 2 O2 + 2 H+ + Aromadendrin => 2 H2O + 2 NADP + Ampelopsin | EC 1.14.13.88
8. rxn04394 | dihydroflavonol,2-oxoglutarate:oxygen oxidoreductase | O2 + 2-Oxoglutarate + Ampelopsin => H2O + CO2 + Succinate + H+ + Myricetin | EC 1.14.11.23, 1.14.20.6
9. rxn04630 | S-adenosyl-L-methionine:myricetin O-methyltransferase | S-Adenosyl-L-methionine + Myricetin <=> S-Adenosyl-homocysteine + Laricitrin | EC 2.1.1.149, 2.1.1.267
10. rxn04631 | S-adenosyl-L-methionine:myricetin O-methyltransferase | S-Adenosyl-L-methionine + Laricitrin <=> S-Adenosyl-homocysteine + H+ + Syringetin | EC 2.1.1.149
11. rxn24755 | RXN-8289.c | UDP + H+ + kaempferol 3-O-beta-D-glucosyl-(1->2)-glucoside => Kaempferol 3-O-glucoside + UDP-GLUCOSE | EC 2.4.1.239; dG'0 2.1 +/- 0.5 kcal/mol (eQuilibrator)
12. rxn24727 | RXN-8263.c | Kaempferol + UDP-GLUCOSE <=> UDP + H+ + kaempferol 7-O-glucoside | EC 2.4.1.237; dG'0 -19.3 +/- 0.4 kcal/mol (eQuilibrator)
13. rxn30949 | RXN-8263.c.metaexp.CPD-12575 | UDP-glucose + Kaempferol <=> UDP + H+ + kaempferol 7-O-glucoside | EC 2.4.1.237; dG'0 -18.6 +/- 0.5 kcal/mol (eQuilibrator)
14. rxn28380 | RXN1F-93.r | O2 + 2-Oxoglutarate + Aromadendrin => H2O + CO2 + Succinate + H+ + Kaempferol | EC 1.14.11.23
15. rxn26524 | RXN1F-461.c | Kaempferol + UDP-GLUCOSE => UDP + H+ + Kaempferol 3-O-glucoside | EC 2.4.1.91; dG'0 -19.0 +/- 0.4 kcal/mol (eQuilibrator)
16. rxn24737 | RXN-8270.c | Kaempferol 3-O-glucoside + UDP-GLUCOSE <=> UDP + kaempferol 3,7-O-diglucoside | EC 2.4.1.-
17. rxn37351 | RXN-8289.c.metaexp.CPD-12575 | UDP + H+ + kaempferol 3-O-beta-D-glucosyl-(1->2)-glucoside => UDP-glucose + Kaempferol 3-O-glucoside | EC 2.4.1.239; dG'0 1.4 +/- 0.6 kcal/mol (eQuilibrator)
18. rxn24738 | RXN-8270.c.metaexp.CPD-12575 | UDP-glucose + Kaempferol 3-O-glucoside <=> UDP + kaempferol 3,7-O-diglucoside | EC 2.4.1.-
19. rxn37352 | RXN-8290.c.metaexp.CPD-12575 | UDP-glucose + kaempferol 3-O-beta-D-glucosyl-(1->2)-glucoside => UDP + H+ + kaempferol 3-O-beta-D-glucosyl-(1->2)-glucosyl-(1->2)-beta-D-glucoside | EC 2.4.1.240; dG'0 -1.4 +/- 0.6 kcal/mol (eQuilibrator)
20. rxn24759 | RXN-8291.c | 4-Coumaroyl-CoA + kaempferol 3-O-beta-D-glucosyl-(1->2)-glucosyl-(1->2)-beta-D-glucoside <=> CoA + kaempferol 3-O-[6-(4-coumaroyl)-beta-D-glucosyl-(1->2)-glucosyl-(1->2)-beta-D-glucoside | EC 2.3.1.173; dG'0 -1.4 +/- 0.6 kcal/mol (eQuilibrator)
21. rxn45113 | (+)-dihydrokaempferol 3',5'-hydroxylase | 2 O2 + Aromadendrin + 2 Reduced flavin <=> 2 H2O + 2 H+ + Ampelopsin + 2 Flavin
22. rxn45652 | kaempferol 3-O-sophoroside 7-O-rhamnosyltransferase | UDP-L-rhamnose + kaempferol 3-O-beta-D-glucosyl-(1->2)-glucoside => UDP + kaempferol 3-O-rhamnosyl(1->2)glucoside-7-O-rhamnoside
23. rxn47424 | unnamed reaction | O2 + Aromadendrin + Reduced flavin <=> H2O + H+ + Taxifolin + Flavin
24. rxn46350 | unnamed reaction | O2 + Taxifolin + Reduced flavin <=> H2O + H+ + Ampelopsin + Flavin
25. rxn01558 | 3'-Phosphoadenylylsulfate:quercetin 3-sulfotransferase | Adenosine 3-5-bisphosphate + 2 H+ + Quercetin 3-sulfate => 3-phosphoadenylylsulfate + Quercetin | EC 2.8.2.25
26. rxn02354 | 3'-Phosphoadenylylsulfate:quercetin-3,3'-bissulfate 7-sulfotransferase | 3-phosphoadenylylsulfate + Quercetin 3,3'-bissulfate => Adenosine 3-5-bisphosphate + 2 H+ + Quercetin 3,3',7-trissulfate | EC 2.8.2.28
27. rxn01907 | 3'-Phosphoadenylylsulfate:quercetin-3-sulfate 3'-sulfotransferase | Adenosine 3-5-bisphosphate + Quercetin 3,3'-bissulfate => 3-phosphoadenylylsulfate + Quercetin 3-sulfate | EC 2.8.2.26
28. rxn04624 | 3'-phosphoadenylyl-sulfate:quercetin-3,3'-bissulfate 7-sulfotransferase | 3-phosphoadenylylsulfate + Quercetin 3,4'-bissulfate => Adenosine 3-5-bisphosphate + H+ + Quercetin 3,4',7-trissulfate | EC 2.8.2.28
29. rxn01908 | 3'-Phosphoadenylylsulfate:quercetin-3-sulfate 4'-sulfotransferase | Adenosine 3-5-bisphosphate + H+ + Quercetin 3,4'-bissulfate => 3-phosphoadenylylsulfate + Quercetin 3-sulfate | EC 2.8.2.27
30. rxn20876 | RXN-10131.c | 3-phosphoadenylylsulfate + Quercetin 3,4',7-trissulfate => Adenosine 3-5-bisphosphate + H+ + quercetin 3, 7, 3', 4'-tetrasulfate
31. rxn20880 | RXN-10138.c | Adenosine 3-5-bisphosphate + H+ + 3' methylquercetin 3-sulphate => 3-phosphoadenylylsulfate + Isorhamnetin
32. rxn20877 | RXN-10132.c | 3-phosphoadenylylsulfate + Quercetin 3,3',7-trissulfate => Adenosine 3-5-bisphosphate + H+ + quercetin 3, 7, 3', 4'-tetrasulfate
33. rxn04463 | UDPglucose:flavonol 3-O-D-glucosyltransferase | UDP-glucose + Luteolin => UDP + H+ + Kaempferol 3-O-glucoside | EC 2.4.1.91; dG'0 -17.7 +/- 0.5 kcal/mol (eQuilibrator)
34. rxn26521 | RXN1F-443.c | dTDP-rhamnose + Kaempferol 3-O-glucoside <=> dTDP + kaempferol-3-O-glucopyranoside-7-O-rhamnopyranoside | EC 2.4.1.-
35. rxn20886 | RXN-10244.c | 3-phosphoadenylylsulfate + 3' methylquercetin 3-sulphate <=> Adenosine 3-5-bisphosphate + H+ + isorhamnetin 3, 4'-bisulphate
36. rxn24726 | RXN-8262.c | S-Adenosyl-L-methionine + Quercetin <=> S-Adenosyl-homocysteine + 2 H+ + Isorhamnetin | EC 2.1.1.-
37. rxn24728 | RXN-8264.c | Quercetin + UDP-GLUCOSE => UDP + 2 H+ + Quercetin 7-O-glucoside | EC 2.4.1.237
38. rxn24729 | RXN-8265.c | glucosyl 3-quercetin + UDP-GLUCOSE <=> UDP + H+ + quercetin 3,5-O-diglucoside | EC 2.4.1.-; dG'0 -18.9 +/- 0.4 kcal/mol (eQuilibrator)
39. rxn24730 | RXN-8265.c.metaexp.CPD-12575 | UDP-glucose + glucosyl 3-quercetin <=> UDP + H+ + quercetin 3,5-O-diglucoside | EC 2.4.1.-; dG'0 -18.3 +/- 0.5 kcal/mol (eQuilibrator)
40. rxn24731 | RXN-8266.c | kaempferol-3-O-rhamnopyranoside + UDP-GLUCOSE <=> UDP + kaempferol 3-O-rhamnoside-7-O-glucoside | EC 2.4.1.-
41. rxn24732 | RXN-8266.c.metaexp.CPD-12575 | UDP-glucose + kaempferol-3-O-rhamnopyranoside <=> UDP + kaempferol 3-O-rhamnoside-7-O-glucoside | EC 2.4.1.-
42. rxn24733 | RXN-8267.c | Quercetin + UDP-L-rhamnose => UDP + 2 H+ + quercetin 3-O-rhamnoside | EC 2.4.1.-
43. rxn24734 | RXN-8268.c | quercetin 3-O-rhamnoside + UDP-GLUCOSE <=> UDP + Quercetin 3-O-rhamnoside 7-O-glucoside | EC 2.4.1.-
44. rxn24735 | RXN-8268.c.metaexp.CPD-12575 | UDP-glucose + quercetin 3-O-rhamnoside <=> UDP + Quercetin 3-O-rhamnoside 7-O-glucoside | EC 2.4.1.-
45. rxn24739 | RXN-8271.c | glucosyl 3-quercetin + UDP-GLUCOSE <=> UDP + quercetin 3,7-O-diglucoside | EC 2.4.1.-
46. rxn24740 | RXN-8271.c.metaexp.CPD-12575 | UDP-glucose + glucosyl 3-quercetin <=> UDP + quercetin 3,7-O-diglucoside | EC 2.4.1.-
47. rxn24757 | RXN-8290.c | kaempferol 3-O-beta-D-glucosyl-(1->2)-glucoside + UDP-GLUCOSE => UDP + H+ + kaempferol 3-O-beta-D-glucosyl-(1->2)-glucosyl-(1->2)-beta-D-glucoside | EC 2.4.1.240; dG'0 -2.1 +/- 0.5 kcal/mol (eQuilibrator)
48. rxn24931 | RXN-8449.c | UDP-L-rhamnose + glucosyl 3-quercetin <=> UDP + H+ + Rutin | EC 2.4.1.159; dG'0 -3.7 +/- 0.5 kcal/mol (eQuilibrator)
49. rxn26525 | RXN1F-462.c | Quercetin + UDP-GLUCOSE <=> UDP + 2 H+ + glucosyl 3-quercetin | EC 2.4.1.91
50. rxn27011 | RXNQT-4161.c | UDP-L-rhamnose + glucosyl 3-quercetin <=> UDP + quercetin-3-O-glucoside-7-O-rhamnoside | EC 2.4.1.-
51. rxn26526 | RXN1F-474.c | dTDP-rhamnose + Kaempferol => H+ + dTDP + kaempferol-3-O-rhamnopyranoside | EC 2.4.1.-; dG'0 -21.0 +/- 0.7 kcal/mol (eQuilibrator)
52. rxn26527 | RXN1F-475.c | dTDP-rhamnose + kaempferol-3-O-rhamnopyranoside <=> dTDP + kaempferol-3-O-rhamnopyranoside-7-O-rhamnopyranoside
53. rxn27012 | RXNQT-4162.c | UDP-L-rhamnose + quercetin 3-O-rhamnoside <=> UDP + quercetin-3-O-rhamnoside-7-O-rhamnoside | EC 2.4.1.-
54. rxn31008 | RXN1F-443 | UDP-L-rhamnose + Kaempferol 3-O-glucoside <=> UDP + kaempferol-3-O-glucopyranoside-7-O-rhamnopyranoside
55. rxn31010 | RXN1F-474 | UDP-L-rhamnose + Kaempferol => UDP + H+ + kaempferol-3-O-rhamnopyranoside | dG'0 -19.1 +/- 0.4 kcal/mol (eQuilibrator)
56. rxn31011 | RXN1F-475 | UDP-L-rhamnose + kaempferol-3-O-rhamnopyranoside <=> UDP + kaempferol-3-O-rhamnopyranoside-7-O-rhamnopyranoside
57. rxn36718 | flavonol 3-O-glucosyltransferase | UDP-glucose + Quercetin <=> UDP + 2 H+ + glucosyl 3-quercetin | EC 2.4.1.91
58. rxn46920 | quercetin 3-glucoside 2"-glucosyltransferase | UDP-glucose + glucosyl 3-quercetin <=> UDP + H+ + QUOSP | dG'0 -1.4 +/- 0.6 kcal/mol (eQuilibrator)
59. rxn46062 | unnamed reaction | UDP-L-rhamnose + QUOSP <=> UDP + quercetin 3-O-rhamnosyl(1->2)glucoside-7-O-rhamnoside
60. rxn37929 | 2.4.1.237-RXN.e.maizeexp.CPD-12575_CPD-520_CPD-8006 | UDP-glucose + Quercetin => UDP + 2 H+ + Quercetin 7-O-glucoside | EC 2.4.1.237
61. rxn38541 | RXN1F-461.e.maizeexp.CPD-12575 | UDP-glucose + Kaempferol => UDP + H+ + Kaempferol 3-O-glucoside | EC 2.4.1.91; dG'0 -18.3 +/- 0.5 kcal/mol (eQuilibrator)
62. rxn48460 | unnamed reaction | UDP-glucose + Kaempferol 3-O-glucoside <=> UDP + H+ + kaempferol 3-O-beta-gentiobioside | dG'0 -3.0 +/- 0.6 kcal/mol (eQuilibrator)
63. rxn45264 | unnamed reaction | UDP-L-rhamnose + kaempferol 3-O-beta-gentiobioside <=> UDP + kaempferol-3-O-[glucopyranosyl(1-6)glucopyranoside]-7-O-rhamnopyranoside
64. rxn44904 | unnamed reaction | O2 + Kaempferol + Reduced flavin <=> H2O + Quercetin + Flavin
65. rxn47382 | quercetin-3-glucoside 1,6-glucosyltransferase | UDP-glucose + glucosyl 3-quercetin <=> UDP + H+ + quercetin-3-gentiobioside | dG'0 -3.0 +/- 0.6 kcal/mol (eQuilibrator)
66. rxn47746 | unnamed reaction | UDP-L-rhamnose + quercetin-3-gentiobioside <=> UDP + quercetin 3-O-[glucopyranosyl(1->6)glucopyranoside]-7-O-rhamnopyranoside

Classes: Flavonol Biosynthesis; Flavonoid Biosynthesis; Phenylpropanoid Derivative Biosynthesis; Secondary Metabolite Biosynthesis

Contains: flavonol biosynthesis; kaempferol gentiobioside biosynthesis; kaempferol glycoside biosynthesis (Arabidopsis); kaempferol triglucoside biosynthesis; methylquercetin biosynthesis; quercetin glycoside biosynthesis (Arabidopsis); quercetin sulfate biosynthesis; rutin biosynthesis; syringetin biosynthesis